CCR4-NOT transcription complex subunit 1
KEGG ortholog K12604
Symbol: CNOT1, NOT1

[Pathways]
  RNA degradation (map03018)

[Diseases]
  Holoprosencephaly (H00267)

[Functional classification]
  KEGG Orthology (KO) > Brite Hierarchies > Protein families: genetic information processing > Messenger RNA biogenesis
  Messenger RNA biogenesis > Eukaryotic type > mRNA surveillance and transport factors > mRNA cycle factors > P-body specific factors
  Messenger RNA biogenesis > Eukaryotic type > mRNA degradation factors > 3'-5' decay > Ccr4-NOT complex

[Genes in model organisms]
  Homo sapiens (human): CNOT1
  Mus musculus (house mouse): Cnot1
  Drosophila melanogaster (fruit fly): Not1
  Caenorhabditis elegans (nematode): let-711
  Saccharomyces cerevisiae (budding yeast): CDC39
  Arabidopsis thaliana (thale cress): AT1G02080
  Rattus norvegicus (rat): Cnot1
  Danio rerio (zebrafish): cnot1
  Schizosaccharomyces pombe (fission yeast): not1
  Oryza sativa japonica (Japanese rice): 4331296, 9272729

[References]
  Albert TK et al. Isolation and characterization of human orthologs of yeast CCR4-NOT complex subunits. Nucleic Acids Res 28:809-17 (2000) doi:10.1093/nar/28.3.809
